NEMF (Homo sapiens): relations recorded in Comparative Toxicogenomics Database
Gene-to-gene relations here were derived automatically, often by joining two papers through a shared chemical. They need not mean that one gene acts on the other.

NEMF has its state changed by ADIPOQ [PMID 19081562, 27156127]; AKR1C3 [PMID 19010312, 20036328, 27156127]; BMP15 [PMID 22366471, 27156127]; BMP2 [PMID 23313114, 27156127]; CGA [PMID 19501113, 20378682, 22451503, 27156127]; CGB3 [PMID 8263139, 18191855, 19368227, 20130263, 22429990, 22461451 and 2 more]; CGB5 [PMID 8263139, 18191855, 19368227, 20130263, 22429990, 22461451 and 2 more]; CGB8 [PMID 8263139, 18191855, 19368227, 20130263, 22429990, 22461451 and 2 more]; COMT [PMID 15288375, 27156127]; CYP19A1 [PMID 9435150, 16024248, 16030167, 16054388, 16569475, 21259292 and 4 more]; CYP1A1 [PMID 27156127, 31374317]; CYP2C19 [PMID 9714305, 27156127]; ESR1 [PMID 16061840, 27156127]; ESRRA [PMID 20351196, 27156127]; FGF8 [PMID 27156127]; FGF9 [PMID 22798350, 27156127]; FSHB [PMID 8263139, 17028438, 18535249, 19081562, 19501113, 22067323 and 12 more]; GDF9 [PMID 22366471, 27156127]; HSD17B1 [PMID 16054388, 18855374, 27156127]; HSD17B12 [PMID 16166196, 17280614, 17641292, 27156127]; HSD17B2 [PMID 16054388, 27156127]; HSD17B4 [PMID 16054388, 27156127]; HSD17B7 [PMID 16054388, 27156127]; IGF1 [PMID 17656051, 19081562, 21239528, 21315524, 22798350, 23152920 and 2 more]; IGF2 [PMID 24055520, 27156127].
NEMF has its state changed by LHB [PMID 8263139, 19394185, 23433069, 27156127]; NAMPT [PMID 23315983, 27156127]; PRL [PMID 2943108, 12650681, 27156127]; SULT1E1 [PMID 27156127]; TGFB1 [PMID 18635743, 27156127]; TNF [PMID 16030167, 27156127].
NEMF is affected by 17beta-estradiol [PMID 27156127]; 17beta-hydroxy-17-methylestra-4,9,11-trien-3-one [PMID 17010196]; Bisphenol B [PMID 34186270]; FR900359 [PMID 37730182]; Lactic Acid [PMID 30851411]; Resveratrol [PMID 23557933]; aflatoxin B1 [PMID 27153756]; all-trans-retinoic acid [PMID 33167477]; aristolochic acid A [PMID 33212167]; benzo[a]pyrene diol epoxide I [PMID 19150397]; bisphenol A [PMID 31601247, 31629898]; cadmium atom [PMID 24376830]; caffeine [PMID 35688186]; dicrotophos [PMID 28302478]; disodium selenite [PMID 18175754]; methyl methanesulfonate [PMID 23649840]; perfluorooctane-1-sulfonic acid [PMID 27153767]; phenol red [PMID 31629898]; ribonucleotide; sunitinib [PMID 31533062]; valproic acid [PMID 25979313, 29154799].
NEMF is in a complex with ESR1.